Reaction: Neamine + Adenosine 5-O-(3-thiotriphosphate) <-> ADP + Neamine 3'-(gamma-S)phosphate (SABIO-RK)
MetaNetX Reaction: MNXR133300

unknown prokaryotic organism: kanamycin kinase (EC 2.7.1.95). Source: Fluorinated aminoglycosides and their mechanistic implication for aminoglycoside 3`-phosphotransferases from Gram-negative bacteria (PMID 14992574).
  - Neamine + Adenosine 5-O-(3-thiotriphosphate) => Neamine 3'-(gamma-S)phosphate + ADP; recombinant; pH 7, 22 °C; kcat 0.04 ± 0.002 s^-1, concentration(Adenosine 5-O-(3-thiotriphosphate)) 4e-05 to 0.00032 M, concentration(Neamine) 2e-05 M, Km(Adenosine 5-O-(3-thiotriphosphate)) 2.04e-05 ± 4.88e-06 M, concentration(unknown compound) 5e-07 M
  - Adenosine 5-O-(3-thiotriphosphate) + Neamine => ADP + Neamine 3'-(gamma-S)phosphate; recombinant; pH 7, 22 °C; Km(Adenosine 5-O-(3-thiotriphosphate)) 1.375e-05 ± 2.03e-06 M, concentration(Neamine) 2e-05 M, kcat 0.05 ± 0.001 s^-1, concentration(Adenosine 5-O-(3-thiotriphosphate)) 4e-05 to 0.00032 M, concentration(unknown compound) 5e-07 M